Pathway figure: Representative Tyr phosphorylation sites affected by erlotinib in the EGFR and ErbB2 canonical pathways
Paper: Development of a 5-plex SILAC Method Tuned for the Quantitation of Tyrosine Phosphorylation Dynamics. Manuel Tzouros, et al. Mol Cell Proteomics. 2013 Nov;12(11):3339-3349. PMC3820944, F6
Candidate Homo sapiens genes, from OCR of the figure and alias matching: EGFR, ERBB2, ERBB3, SRC, VAV2, GRB7, PLCG1, PIK3R2, SHC1, PIK3R1, GRB2, PIK3R3, INPPL1, GAB1, MAPK1, MAPK3, PTPN11, SHC4, PRKCD, PXN, GSK3A, CDK1

Caption: Representative Tyr phosphorylation sites affected by erlotinib in the EGFR and ErbB2 canonical pathways. The proteins are colored according to their association with the different pathways. Other known undetected members are indicated to complement the pathways. Even though ErbB3 is reported as an ErbB2 signaling pathway member, it is colored gray to avoid confusion. Only EGFR-ErbB2 and EGFR-ErbB3 heterodimers are represented for clarity. Arrows representing selected known interactions between proteins (black) and ErbB's phosphosites and adapter (blue) are indicated.
